One subsystem of iZ_1308, a genome-scale metabolic model of Escherichia coli O157:H7 str. EDL933: 7 reactions.

Boundary reactions, cytosol, leaves the system: P-Cresol; 5'-deoxyribose; Aminoacetaldehyde; S-Adenosyl-4-methylthio-2-oxobutanoate; (2R,4S)-2-methyl-2,3,3,4-tetrahydroxytetrahydrofuran; Oxamate.
Boundary reactions, periplasm, leaves the system: 2 3 2'3' Tetrakis beta hydroxymyristoyl D glucosaminyl 1 6 beta D glucosamine 1 4' bisphosphate.

Subsystem: Intracellular demand